MNXR168148: branched-chain beta-ketoacyl-[acyl-carrier-protein] synthase

Reaction: 5-methyl-3-oxohexanoyl-[ACP] + CO2 + CoA = 3-methylbutanoyl-CoA + carboxyacetyl-[acyl-carrier protein]
Not balanced or not checked.
Compounds:
- 5-methyl-3-oxohexanoyl-[ACP] (MNXM1091342; rheaG:9941)
- CO2 (MNXM13; chebi:16526), CO2, charge 0, SMILES O=C=O
- CoA (MNXM727276; chebi:57287), C21H32N7O16P3S, charge -4, SMILES CC(C)(COP(=O)([O-])OP(=O)([O-])OC[C@H]1O[C@@H](N2C=NC3=C2N=CN=C3N)[C@H](O)[C@@H]1OP(=O)([O-])[O-])[C@@H](O)C(=O)NCCC(=O)NCCS
- 3-methylbutanoyl-CoA (MNXM1363975; chebi:57345), C26H40N7O17P3S, charge -4, SMILES CC(C)CC(=O)SCCNC(=O)CCNC(=O)[C@H](O)C(C)(C)COP(=O)([O-])OP(=O)([O-])OC[C@H]1O[C@@H](N2C=NC3=C2N=CN=C3N)[C@H](O)[C@@H]1OP(=O)([O-])[O-]
- carboxyacetyl-[acyl-carrier protein] (MNXM731937; chebi:17330), C3H3O3S*, charge 0, SMILES [*]SC(=O)CC(=O)O
EC numbers: 2.3.1.300 (branched-chain beta-ketoacyl-[acyl-carrier-protein] synthase)

The same reaction in each source database:
- Rhea 42272: 3-methylbutanoyl-CoA + malonyl-[ACP] + H(+) = 5-methyl-3-oxohexanoyl-[ACP] + CO2 + CoA
